A drug

Properties
  Formula: C27H26ClF3N6O3. C9H9NO3
  Exact mass: 753.2289
  Mol weight: 754.15

Efficacy
  Antidiarrheal, Tryptophan hydroxylase inhibitor

Targets
  TPH

Pathways of the targets
  Tryptophan metabolism (hsa00380)
  Serotonergic synapse (hsa04726)

The drug described above: Telotristat etiprate (USAN)
KEGG drug D09975
Also called: Xermelo (TN)

Classification
  Anatomical Therapeutic Chemical (ATC) classification > A ALIMENTARY TRACT AND METABOLISM > A16 OTHER ALIMENTARY TRACT AND METABOLISM PRODUCTS > A16A OTHER ALIMENTARY TRACT AND METABOLISM PRODUCTS > A16AX Various alimentary tract and metabolism products > A16AX15 Telotristat
  USP drug classification > Gastrointestinal Agents > Anti-diarrheal Agents > Telotristat
  Target-based classification of drugs > Enzymes > Oxidoreductases (EC1) > Other monooxygenases > TPH

Comment
  Treatment of carcinoid syndrome and related disorders
  ATC code: A16AX15
  Chemical structure group: DG02809
  Product (DG02809): D09975<US>

Cross-references
  CAS: 1137608-69-5
  PubChem: 135626696
  LigandBox: D09975
